MNXR187661: reaction in the MetaNetX namespace

Reaction: levopiramadiene-diol + Flavin + H2O = Reduced flavin + levopimaradienol + O2
Not balanced or not checked.
Compounds:
- levopiramadiene-diol (MNXM12103; metacycM:CPD-8706), C20H32O2, charge 0, SMILES CC(C)C1=CC[C@H]2C(=C1)CCC1[C@](C)(C(O)O)CCC[C@@]12C
- Flavin (MNXM729101; seedM:cpd11630), C12H9N4O2*, charge 0, SMILES [*]N1C2=CC(C)=C(C)C=C2N=C2C(=O)NC(=O)N=C21
- H2O (WATER; mnx:WATER), H2O, charge 0, SMILES [H]O[H]
- Reduced flavin (MNXM728242; seedM:cpd21035), C12H11N4O2*, charge 0, SMILES [*]N1C2=CC(C)=C(C)C=C2NC2C(=O)NC(=O)N=C21
- levopimaradienol (MNXM734877; metacycM:CPD-8705), C20H32O, charge 0, SMILES CC(C)C1=CC[C@H]2C(=C1)CCC1[C@](C)(CO)CCC[C@@]12C
- O2 (MNXM735438; chebi:15379), O2, charge 0, SMILES O=O

The same reaction in each source database:
- ModelSEED rxn47826: O2 + Reduced flavin + levopimaradienol = H2O + H+ + Flavin + levopiramadiene-diol
